Candidate Homo sapiens genes, from OCR of the figure and alias matching: THRB, THRA, TYRP1, FAU

Caption: The involvement of 1-MT in tomato–Pseudomonas syringae pathosystem. ABA plays a positive role in pre-invasive stomatal immunity by induction of stomatal closure to prevent pathogen entry. 1-MT blocks JA pathway activating this way SA pathway through the expression of PR5. The increase in the concentration of Thr and Trp together with 1-MT could be affecting the cellular division of the bacteria. In addition, 1-MT reduces the expression of flic gene involved in the synthesis of the flagellum, causing a reduction in the motility of the bacteria and therefore a reduction in its capacity of infection.
Paper: 1-Methyltryptophan Modifies Apoplast Content in Tomato Plants Improving Resistance Against Pseudomonas syringae. Loredana Scalschi, et al. Front Microbiol. 2018;9:2056. PMC6127243, F8
Pathway figure: The involvement of 1-MT in tomato–Pseudomonas syringae pathosystem
